Compound: Angiotensin III
KEGG compound C15848

Properties
  Formula: C46H66N12O9
  Exact mass: 930.5076
  Mol weight: 931.0912
  Sequence: Arg Val Tyr Ile His Pro Phe
  Type: Peptide
  Organism: Homo sapiens

Pathways
  Renin-angiotensin system (map04614)

Classification
  Compounds with biological roles > Hormones and transmitters > Peptide hormones > Angiotensin
  Bioactive peptides > Cardiovascular peptides > Angiotensin

Cross-references
  CAS: 12687-51-3
  PubChem: 47205168
  NIKKAJI: J277.812B
